The Plasmodium Early Transcribed Ring Stage Membrane Protein (ETRAMP) Family (TC 9.B.19)
============================================================

Transporter Classification Database family. Class 9: Incompletely Characterized Transport Systems; subclass 9.B: Putative transport proteins.

The early transcribed membrane proteins (ETRAMPs) are a family of small, highly charged transmembrane proteins unique to malaria parasites. Some members of the ETRAMP family have been localized to the parasitophorous vacuole membrane that separates the intracellular parasite from the host cell and thus presumably have a role in host-parasite interactions. Although it has been shown that two ETRAMPs are critical for rodent malaria parasite liver-stage development, the importance of most ETRAMPs during the parasite life cycle remains unknown. MacKellar et al. 2011 identified nine ETRAMPs in the genome of the rodent malaria parasite Plasmodium yoelii, and elucidate their conservation in other malaria parasites. etramp expression profiles are diverse throughout the parasite life cycle. Protein expression occurs in blood and liver stages with differences in both their timing of expression and their subcellular localizations. Gene targeting studies of each of the nine uncharacterized ETRAMPs showed that two are refractory to deletion and thus may be essential for blood-stage replication. Seven ETRAMSs are not essential for any life cycle stage. Systematic characterization of the members of the ETRAMP family revealed the diversity of the family members at the interface between host and parasite throughout the developmental cycle of the malaria parasite.